Organism: Anaeromyxobacter sp. (strain Fw109-5)

Sub-pathway: 1-deoxy-D-xylulose 5-phosphate from D-glyceraldehyde 3-phosphate and pyruvate
Step 1 of 1: 1-deoxy-D-xylulose-5-phosphate synthase, gene dxs (Anae109_1136), UniProt A7H9E8, EC 2.2.1.7
  D-glyceraldehyde 3-phosphate + pyruvate + H(+) = 1-deoxy-D-xylulose 5-phosphate + CO2 [RHEA:12605]
  Cofactors: Mg(2+), thiamine diphosphate
  Evidence for the pathway: by sequence model

Pathway: 1-deoxy-D-xylulose 5-phosphate biosynthesis (metabolic intermediate biosynthesis) in Anaeromyxobacter sp. (strain Fw109-5).
